dodecanoyl-AMP + holo-[ACP] = dodecanoyl-[ACP] + AMP + H(+)
Rhea reaction RHEA:46504

Participants:
- dodecanoyl-AMP [dodecanoyl-AMP(1−)]: CHEBI:83623; formula C22H35N5O8P, charge -1; SMILES CCCCCCCCCCCC(=O)OP(=O)([O-])OC[C@H]1O[C@@H](n2cnc3c(N)ncnc32)[C@H](O)[C@@H]1O
- holo-[ACP]: GENERIC:9685; reactive part O-(pantetheine-4'-phosphoryl)-L-serine residue (CHEBI:64479)
- dodecanoyl-[ACP]: GENERIC:9644; reactive part dodecanoyl-pantetheine-4-phosphoryl-serine residue (CHEBI:65264)
- AMP [adenosine 5'-monophosphate(2−)]: CHEBI:456215; formula C10H12N5O7P, charge -2; SMILES Nc1ncnc2c1ncn2[C@@H]1O[C@H](COP(=O)([O-])[O-])[C@@H](O)[C@H]1O
- H(+) [hydron]: CHEBI:15378; formula H, charge 1; SMILES [H+]
Reaction SMILES (left to right): CCCCCCCCCCCC(=O)OP(=O)([O-])OC[C@H]1O[C@@H](N2C=NC3=C2N=CN=C3N)[C@H](O)[C@@H]1O.*N[C@@H](COP(=O)([O-])OCC(C)(C)[C@@H](O)C(=O)NCCC(=O)NCCS)C(*)=O>>*N[C@@H](COP(=O)([O-])OCC(C)(C)[C@@H](O)C(=O)NCCC(=O)NCCSC(=O)CCCCCCCCCCC)C(*)=O.NC1=NC=NC2=C1N=CN2[C@@H]1O[C@H](COP(=O)([O-])[O-])[C@@H](O)[C@H]1O.[H+]
Status: approved, chemically balanced.
Comment: RHEA:46504 part of RHEA:63620
Specific form of: a medium-chain fatty acyl-AMP + holo-[ACP] = a medium-chain fatty acyl-[ACP] + AMP + H(+) (RHEA:63636)

Enzymes curated in Swiss-Prot (3 proteins, 2 organisms):
- Mycobacterium tuberculosis (strain ATCC 25618 / H37Rv): mbtM, Medium/long-chain-fatty-acid--[acyl-carrier-protein] ligase MbtM (P9WQ41; physiological direction left-to-right; experimental; PMID:16461464); fadD10, Medium/long-chain-fatty-acid--[acyl-carrier-protein] ligase FadD10 (P9WQ55; physiological direction left-to-right; curator inference; PMID:22451903, PMID:23625916)
- Mycolicibacterium smegmatis (strain ATCC 700084 / mc(2)155) (Mycobacterium smegmatis): mbtM, Medium/long-chain-fatty-acid--[acyl-carrier-protein] ligase MbtM (A0QUA1; physiological direction left-to-right; experimental; PMID:23935107)

Literature: PMID:23625916, PMID:22451903, PMID:16461464
